CPG-oligonucleotide
Oryctolagus cuniculus, Comparative Toxicogenomics Database, MeSH C408982

Effects on cell and tissue processes:
- [[aluminum sulfate co-treated with CPG-oligonucleotide] co-treated with CETP protein] results in increased immunoglobulin production involved in immunoglobulin-mediated immune response, in Blood (PMID 28096968)
